Kinetic measurements of one enzymatic reaction
Mycobacterium tuberculosis: 2'-acyl-2-O-sulfo-trehalose (hydroxy)phthioceranyltransferase (EC 2.3.1.283), papA1 (P9WIK9). Source: PapA1 and PapA2 are acyltransferases essential for the biosynthesis of the Mycobacterium tuberculosis virulence factor sulfolipid-1 (PMID 17592143).
  forward direction; rate law Substrate inhibition; recombinant; pH 7.5, 25 °C; concentration(Palmitoyl-CoA) 2e-05 M, Km(Trehalose 2-sulfate-2'-palmitate) 0.000332 ± 6e-05 M, concentration(Trehalose 2-sulfate-2'-palmitate) 0 to 0.001 M, kcat 0.002 ± 8.333e-05 s^-1, concentration(unknown compound) 1e-06 M

Reaction: Palmitoyl-CoA + Trehalose 2-sulfate-2'-palmitate <-> Coenzyme A + Trehalose 2-sulfate-2',3'-dipalmitate (SABIO-RK)